SIRT7: pathway-derived functional interactions
Reactome functional interaction network. Organism: Homo sapiens.

- SIRT7 is acted on by [expression control] MAFF, MAFK.